Kinetic measurements of one enzymatic reaction
Arabidopsis thaliana: trans-cinnamate 4-monooxygenase (EC 1.14.14.91), CYP73A5 (P92994). Source: Non-natural cinnamic acid derivatives as substrates of cinnamate 4-hydroxylase (PMID 17141284).
  - forward direction; rate law Michaelis-Menten; recombinant; 30 °C; concentration(2-Fluoro-trans-cinnamate) 5e-07 to 4e-05 M, kcat 2.743 ± 0.2517 s^-1, concentration(NADPH) 0.001 M, kcat/Km(2-Fluoro-trans-cinnamate) 1.172e+06 M^-1 s^-1, Km(2-Fluoro-trans-cinnamate) 2.3e-06 ± 3e-07 M

Reaction: H+ + NADPH + O2 + 2-Fluoro-trans-cinnamate <-> H2O + NADP+ + 2-Fluoro-4-hydroxycinnamate (SABIO-RK)
MetaNetX Reaction: MNXR132116